Papln (MGI:MGI:2386139)
Organism: Mus musculus
Type: Gene Ontology causal activity model

Other statements:
- Papln (located in basement membrane (part of embryo)) [direct assay: PMID 18757743]